3-Hydroxy-3-(4-methylpent-3-en-1-yl)glutaryl-CoA
KEGG compound C04675
Also called: 3-Hydroxy-3-isohexeneylglutaryl-CoA

[Properties]
- Formula: C32H52N7O20P3S
- Exact mass: 979.2201
- Mol weight: 979.78

[Reactions]
- 3-Hydroxy-3-(4-methylpent-3-en-1-yl)glutaryl-CoA <=> 3-(4-Methylpent-3-en-1-yl)pent-2-enedioyl-CoA + H2O (R03493, EC 4.2.1.57)
- 3-Hydroxy-3-(4-methylpent-3-en-1-yl)glutaryl-CoA <=> 7-Methyl-3-oxo-6-octenoyl-CoA + Acetate (R08090, EC 4.1.3.26, 4.1.3.4)

[Pathways]
- Pinene, camphor and geraniol degradation (map00907)
- Microbial metabolism in diverse environments (map01120)

[Classification]
- Lipids > FA  Fatty acyls > FA07 Fatty esters > FA0705 Fatty acyl CoAs

[Cross-references]
- PubChem: 7256
- ChEBI: 15483
- LIPIDMAPS: LMFA07050207
- J-GLOBAL: J2.752.858I
